SdhR - Alcaligenaceae
Alcaligenaceae, RegPrecise 3

Biological process: Tricarboxylic acid cycle
Regulator family: GntR/Others
Regulator type: Transcription factor
Genomes: Bordetella bronchiseptica RB50 (11 genes); Bordetella petrii DSM 12804 (11 genes); Bordetella avium 197N (10 genes)
Most common sites: TCTTATATCTTATATAAGACATAAGA, TCTTATGTCTTATATAAGATATAAGA, GATCAAGTCTTATATAAGACACAAGA, AGGCAAGTCTTATATAAGATATAAGA, ATTTTTGTCTTATATAAGATATAAGC, AGCCAAGTCTTACATAAGATATAAGA

Regulated gene orthologs, most conserved first:
- acnA (Aconitate hydratase (EC 4.2.1.3)): 3 of 3 genomes (BB1844, Bpet3365, BAV2514)
- acnB (Aconitate hydratase (EC 4.2.1.3)): 3 of 3 genomes (BB1850, Bpet3354, BAV2509)
- sdhR (Transcriptional regulator of TCA cycle, GntR family): 3 of 3 genomes (BB3683, Bpet1819, BAV1181)
- sdhC (Succinate dehydrogenase cytochrome b-556 subunit): 3 of 3 genomes (BB3682, Bpet1820, BAV1182)
- sdhD (Succinate dehydrogenase, hydrophobic subunit, cytochrome b556): 3 of 3 genomes (BB3681, Bpet1821, BAV1183)
- sdhA (Succinate dehydrogenase flavoprotein subunit (EC 1.3.99.1)): 3 of 3 genomes (BB3680, Bpet1822, BAV1184)
- sdhB (Succinate dehydrogenase iron-sulfur protein (EC 1.3.99.1)): 3 of 3 genomes (BB3679, Bpet1823, BAV1185)
- COG2938 (succinate dehydrogenase iron-sulfur subunit): 3 of 3 genomes (BB3678, Bpet1824, BAV1186)
- gltA (Citrate synthase (si) (EC 2.3.3.1)): 3 of 3 genomes (BB3677, Bpet1825, BAV1187)
- mdh (Malate dehydrogenase (EC 1.1.1.37)): 3 of 3 genomes (BB3684, Bpet1818, BAV1180)
- aceA (Isocitrate lyase (EC 4.1.3.1)): 2 of 3 genomes (BB3339, Bpet3251)
